DLX6: innate immunity interactions
Curated in InnateDB. Organism: Homo sapiens.

- DLX6 interacts with CREB1 (physical association; DLX6 dna). chromatin immunoprecipitation array, lymphocyte, chronic myeloid leukemia cell line, PMID 18160048